A pathway in Homo sapiens.

Interactions (the order is not curated; it follows the arrows of the diagram):
1. KE2216: Binding of antagonist to thyroid hormone receptor is linked to [Thyroid hormones production and peripheral downstream signaling effects]
2. KE2216: Binding of antagonist to thyroid hormone receptor -> KE1656: Antagonism, Thyroid Receptor
3. KE1656: Antagonism, Thyroid Receptor is linked to [Thyroid hormones production and peripheral downstream signaling effects]
4. KE1656: Antagonism, Thyroid Receptor -> KE2223: Reduced number of oligodendrocytes
5. KE1656: Antagonism, Thyroid Receptor -> KE2107: Hypomyelination
6. KE2223: Reduced number of oligodendrocytes is linked to [Oligodendrocyte development]
7. KE2223: Reduced number of oligodendrocytes -> KE2107: Hypomyelination
8. KE2107: Hypomyelination is linked to [Oligodendrocyte specification and differentiation, leading to myelin components for CNS]
9. KE2107: Hypomyelination -> KE2108: Altered, white brain matter
10. KE2108: Altered, white brain matter -> KE341: Impairment, Learning and memory
11. KE2217: Binding of antagonist to glucocorticoid hormone receptor is linked to [Glucocorticoid receptor pathway]
12. KE2217: Binding of antagonist to glucocorticoid hormone receptor -> KE2220: Antagonism, Glucocorticoid hormone receptor
13. KE2220: Antagonism, Glucocorticoid hormone receptor is linked to [Glucocorticoid receptor pathway]
14. KE2218: Binding of (ant)agonist to liver X receptor is linked to [Liver X receptor pathway]
15. KE2218: Binding of (ant)agonist to liver X receptor -> KE2115: Altered, cholesterol metabolism
16. KE2218: Binding of (ant)agonist to liver X receptor -> KE2221: Altered Liver X receptor activity
17. KE2115: Altered, cholesterol metabolism is linked to [Cholesterol biosynthesis pathway]
18. KE2115: Altered, cholesterol metabolism is linked to [Oxysterols derived from cholesterol]
19. KE2115: Altered, cholesterol metabolism -> KE2221: Altered Liver X receptor activity
20. KE2115: Altered, cholesterol metabolism -> KE2223: Reduced number of oligodendrocytes
21. KE2221: Altered Liver X receptor activity is linked to [Liver X receptor pathway]
22. KE2221: Altered Liver X receptor activity -> KE2223: Reduced number of oligodendrocytes
23. KE2219: Binding of (ant)agonist to peroxisome proliferator–activated receptor alpha -> KE2115: Altered, cholesterol metabolism
24. KE2219: Binding of (ant)agonist to peroxisome proliferator–activated receptor alpha -> KE2222: Altered peroxisome proliferator–activated receptor alpha activity
25. KE2219: Binding of (ant)agonist to peroxisome proliferator–activated receptor alpha -> KE2223: Reduced number of oligodendrocytes

This is the pathway: Reduced oligodendrocyte differentiation leading to impaired learning and memory
Organism: Homo sapiens. WikiPathways WP5722.
Classified as: brain disease pathway

Molecular Adverse Outcome Pathway for AOP 525, "Reduced oligodendrocyte differentiation during neurodevelopment leading to impaired learning and memory". Key Event nodes and the relationships between them are from AOP-Wiki RDF 97191db (2026-08-01); the green pathway nodes are the molecular pathways mapped to each Key Event and approved in the molAOP Builder (snapshot 2026-08-13).

Linked pathways: Liver X receptor pathway; Oxysterols derived from cholesterol; Glucocorticoid receptor pathway; Thyroid hormones production and peripheral downstream signaling effects; Oligodendrocyte specification and differentiation, leading to myelin components for CNS; Oligodendrocyte development; Cholesterol biosynthesis pathway
Notes on components:
- [Liver X receptor pathway]: molAOP Builder mapping: high confidence, causative connection; assessment relationship=causative, basis=known, specificity=specific, coverage=keysteps; approved 2026-08-10T10:02:04.526182
- [Liver X receptor pathway]: molAOP Builder mapping: high confidence, causative connection; assessment relationship=causative, basis=known, specificity=specific, coverage=complete; approved 2026-08-10T10:01:34.293621
- [Oxysterols derived from cholesterol]: molAOP Builder mapping: medium confidence, other connection; assessment relationship=bidirectional, basis=likely, specificity=includes, coverage=minor; approved 2026-08-11T11:57:49.638772
- [Glucocorticoid receptor pathway]: molAOP Builder mapping: high confidence, causative connection; assessment relationship=causative, basis=known, specificity=specific, coverage=keysteps; approved 2026-08-10T10:01:56.663113
- [Glucocorticoid receptor pathway]: molAOP Builder mapping: high confidence, causative connection; assessment relationship=causative, basis=known, specificity=specific, coverage=keysteps; approved 2026-08-10T10:02:16.562950
- [Thyroid hormones production and peripheral downstream signaling effects]: molAOP Builder mapping: high confidence, causative connection; assessment relationship=causative, basis=known, specificity=includes, coverage=keysteps; approved 2026-08-10T10:02:26.929147
- [Thyroid hormones production and peripheral downstream signaling effects]: molAOP Builder mapping: medium confidence, causative connection; assessment relationship=causative, basis=likely, specificity=includes, coverage=minor; approved 2026-08-10T08:17:59.989171
- [Oligodendrocyte specification and differentiation, leading to myelin components for CNS]: molAOP Builder mapping: medium confidence, causative connection; assessment relationship=causative, basis=known, specificity=includes, coverage=keysteps; approved 2026-08-11T11:58:07.654049
- [Oligodendrocyte development]: molAOP Builder mapping: high confidence, undefined connection; assessment relationship=unclear, basis=known, specificity=specific, coverage=keysteps; approved 2026-08-10T10:00:53.580018
- [Cholesterol biosynthesis pathway]: molAOP Builder mapping: high confidence, causative connection; assessment relationship=causative, basis=known, specificity=includes, coverage=keysteps; approved 2026-08-11T11:57:52.310443
References:
- Martens M et al. (2022) Providing Adverse Outcome Pathways from the AOP-Wiki in a Semantic Web Format to Increase Usability and Accessibility of the Content Appl In Vitro Toxicol. PMID 35388368
- Martens M et al. (2018) Introducing WikiPathways as a Data-Source to Support Adverse Outcome Pathways for Regulatory Risk Assessment of Chemicals and Nanomaterials Front Genet. PMID 30622555